Organism: Pseudothermotoga lettingae (strain ATCC BAA-301 / DSM 14385 / NBRC 107922 / TMO) (Thermotoga lettingae)

Sub-pathway: (S)-lactate from pyruvate
Step 1 of 1: L-lactate dehydrogenase, gene ldh (Tlet_1246), UniProt A8F6M1, EC 1.1.1.27
  (S)-lactate + NAD(+) = pyruvate + NADH + H(+) [RHEA:23444]
  Regulation: Allosterically activated by fructose 1,6-bisphosphate (FBP).
  Location: Cytoplasm
  Function: Catalyzes the conversion of lactate to pyruvate.
  Evidence for the pathway: by sequence model

Pathway: pyruvate fermentation to lactate (fermentation) in Pseudothermotoga lettingae (strain ATCC BAA-301 / DSM 14385 / NBRC 107922 / TMO) (Thermotoga lettingae).
